Organism: Xylella fastidiosa (strain M23)

Sub-pathway: L-histidine from 5-phospho-alpha-D-ribose 1-diphosphate
Step 1 of 9: ATP phosphoribosyltransferase, gene hisG (XfasM23_1353), UniProt B2I5Y2, EC 2.4.2.17
  1-(5-phospho-beta-D-ribosyl)-ATP + diphosphate = 5-phospho-alpha-D-ribose 1-diphosphate + ATP [RHEA:18473]
  Cofactors: Mg(2+)
  Regulation: Feedback inhibited by histidine.
  Location: Cytoplasm
  Evidence for the pathway: by sequence model
Step 4 of 9: 1-(5-phosphoribosyl)-5-[(5-phosphoribosylamino)methylideneamino] imidazole-4-carboxamide isomerase, gene hisA (XfasM23_1348), UniProt B2I5X7, EC 5.3.1.16
  1-(5-phospho-beta-D-ribosyl)-5-[(5-phospho-beta-D-ribosylamino)methylideneamino]imidazole-4-carboxamide = 5-[(5-phospho-1-deoxy-D-ribulos-1-ylimino)methylamino]-1-(5-phospho-beta-D-ribosyl)imidazole-4-carboxamide [RHEA:15469]
  Location: Cytoplasm
  Evidence for the pathway: by sequence model
Step 5 of 9: Imidazole glycerol phosphate synthase subunit HisF, gene hisF (XfasM23_1347), UniProt B2I5X6, EC 4.3.2.10
  5-[(5-phospho-1-deoxy-D-ribulos-1-ylimino)methylamino]-1-(5-phospho-beta-D-ribosyl)imidazole-4-carboxamide + L-glutamine = D-erythro-1-(imidazol-4-yl)glycerol 3-phosphate + 5-amino-1-(5-phospho-beta-D-ribosyl)imidazole-4-carboxamide + L-glutamate + H(+) [RHEA:24793]
  Location: Cytoplasm
  Evidence for the pathway: by sequence model
Step 6 of 9: Histidine biosynthesis bifunctional protein HisB, gene hisB (XfasM23_1350), UniProt B2I5X9, EC 3.1.3.15, 4.2.1.19
  D-erythro-1-(imidazol-4-yl)glycerol 3-phosphate = 3-(imidazol-4-yl)-2-oxopropyl phosphate + H2O [RHEA:11040]
  L-histidinol phosphate + H2O = L-histidinol + phosphate [RHEA:14465]
  Cofactors: Mg(2+)
  Location: Cytoplasm
  Evidence for the pathway: by sequence model
Step 7 of 9: Histidinol-phosphate aminotransferase, gene hisC (XfasM23_1351), UniProt B2I5Y0, EC 2.6.1.9
  L-histidinol phosphate + 2-oxoglutarate = 3-(imidazol-4-yl)-2-oxopropyl phosphate + L-glutamate [RHEA:23744]
  Cofactors: pyridoxal 5'-phosphate
  Evidence for the pathway: by sequence model
Step 8 of 9: Histidine biosynthesis bifunctional protein HisB, gene hisB (XfasM23_1350), UniProt B2I5X9, EC 3.1.3.15, 4.2.1.19
  D-erythro-1-(imidazol-4-yl)glycerol 3-phosphate = 3-(imidazol-4-yl)-2-oxopropyl phosphate + H2O [RHEA:11040]
  L-histidinol phosphate + H2O = L-histidinol + phosphate [RHEA:14465]
  Cofactors: Mg(2+)
  Location: Cytoplasm
  Evidence for the pathway: by sequence model

Pathway: L-histidine biosynthesis (amino-acid biosynthesis) in Xylella fastidiosa (strain M23).
